Organism: Escherichia coli K-12 MG1655
EC: 2.9.1.1
Location: Cytoplasm
General function: Involved in catalytic activity
Specific function: Converts seryl-tRNA(Sec) to selenocysteinyl-tRNA(Sec) required for selenoprotein biosynthesis. Requires selenophosphate as the selenium-donor molecule

## Reactions
L-Seryl-tRNA(Sec) + Phosphoroselenoic acid <=> L-Selenocysteinyl-tRNA(Sec) + Phosphate
Phosphoroselenoic acid => Hydrogen ion + Phosphate + L-Selenocysteinyl-tRNA(Sec)
L-seryl-tRNA(Sec) + Phosphoroselenoic acid => L-selenocysteinyl-tRNA(Sec) + Inorganic phosphate

## Metabolites
Hydrogen ion; Inorganic phosphate; Phosphate; Phosphoroselenoic acid

## Gene Ontology
Component: cell part; cytoplasm; intracellular part
Function: catalytic activity; L-seryl-tRNASec selenium transferase activity; selenotransferase activity; transferase activity; transferase activity, transferring selenium-containing groups
Process: biosynthetic process; cellular macromolecule biosynthetic process; macromolecule biosynthetic process; metabolic process; selenocysteine incorporation; translational elongation; translational readthrough

## References
PMID 9278503, PMID 1474891, PMID 2007585, PMID 2007584, PMID 16738553, PMID 8041620, PMID 9688279

Protein: L-seryl-tRNA(Sec) selenium transferase (selA, b3591, UniProt P0A821); also called Selenocysteine synthase, Sec synthase, Selenocysteinyl-tRNA(Sec) synthase